CTP biosynthesis via de novo pathway in Methanosarcina barkeri (strain Fusaro / DSM 804)

Class: Pyrimidine metabolism

Sub-pathway: UDP from UMP (UMPK route)
Step 1 of 1: Uridylate kinase, gene pyrH (Mbar_A0788), UniProt Q46EC7, EC 2.7.4.22
  UMP + ATP = UDP + ADP [RHEA:24400]
  Regulation: Inhibited by UTP.
  Location: Cytoplasm
  Evidence for the pathway: by sequence model

Sub-pathway: CTP from UDP
Step 2 of 2: CTP synthase, gene pyrG (Mbar_A3518), UniProt Q465Q4, EC 6.3.4.2
  UTP + L-glutamine + ATP + H2O = CTP + L-glutamate + ADP + phosphate + 2 H(+) [RHEA:26426]
  L-glutamine + H2O = L-glutamate + NH4(+) [RHEA:15889]
  UTP + NH4(+) + ATP = CTP + ADP + phosphate + 2 H(+) [RHEA:16597]
  Regulation: Allosterically activated by GTP, when glutamine is the substrate; GTP has no effect on the reaction when ammonia is the substrate. The allosteric effector GTP functions by stabilizing the protein conformation that binds the tetrahedral intermediate(s) formed during glutamine hydrolysis. Inhibited by the product CTP, via allosteric rather than competitive inhibition.
  Evidence for the pathway: by sequence model
